SHFL (Homo sapiens): relations recorded in Comparative Toxicogenomics Database
Pathway Commons computed the links between genes from records about chemicals. Many just mean that two genes share a chemical or a treatment in the cited papers.

SHFL has its expression controlled by IFNA1 [PMID 20370541]; IFNA13 [PMID 20370541]; NOG [PMID 27188386].
SHFL is affected by 5-aza-2'-deoxycytidine [PMID 23300844]; Arsenic [PMID 31135185]; FR900359 [PMID 37730182]; N(alpha)-methyl-L-tryptophan [PMID 31054353]; N-methyl-4-phenylpyridinium [PMID 24810058]; all-trans-retinoic acid [PMID 33167477]; benzo[a]pyrene [PMID 27901495]; cisplatin [PMID 23300844, 27392435]; cobalt dichloride [PMID 19376846]; cyclosporin A [PMID 25562108]; dorsomorphin [PMID 27188386]; doxorubicin [PMID 29803840]; entinostat [PMID 26272509, 27188386]; ethylparaben [PMID 37690743]; lead(0) [PMID 28903495]; nickel atom [PMID 24768652, 25583101]; niclosamide [PMID 36318118]; paracetamol [PMID 21420995, 29067470]; ribonucleotide; temozolomide [PMID 31758290]; thimerosal [PMID 27188386]; trichostatin A [PMID 24935251]; urethane [PMID 28818685]; valproic acid [PMID 23179753, 24935251, 25979313, 27188386, 28001369]; zidovudine [PMID 20370541].
SHFL is affected by zinc sulfate [PMID 12756304].